Candidate Homo sapiens genes, from OCR of the figure and alias matching: BTLA, LTA, CD160, TRAF2, IK

Caption: A. HVEM associates with LIGHT, LTα, BTLA, and CD160 in trimeric confirmations when expressed in trans confirmation. LIGHT and LTα associated with CRD1 binding domain, while BTLA and CD160 associate with CRD2/3. All ligands associate with HVEM in a trimeric confirmation, generating a 3:3:3 complex of 3 HVEM molecules with 3 BTLA or CD160 molecules and 3 LIGHT or LTα molecules. B. HVEM interacts with coexpressed BTLA to from an inert complex when both are expressed in their cis confirmation, most commonly on naÏve T-cells. In this formation HVEM can still associate with soluble LIGHT or LTα at its exposed CRD1 binding domain, yet no downstream signal is generated from the interaction. C. When HVEM is expressed in the trans confirmation on the membrane, ligation of LIGHT, LTα, BTLA or CD160 results in TRAF2 recruitment within the HVEM expressing cell. TRAF2 activates an IKK complex which in turn activates the RelA form of NFκB to promote cell survival. Within BTLA and CD160 expressing cells, ligation of HVEM results ITIM phosphorylation, recruiting SHP1 and SHP2, ultimately resulting in inhibitory signaling interrupting TCR signal transduction via dephosphorylation of PI3k -PKB pathway. Despite apparent absence of intracellular signaling motifs, LIGHT ligation of HVEM stimulates CD8+ T-cell expansion.
Paper: Check Point Inhibitors and Their Role In Immunosuppression In Sepsis. Michelle E. Wakeley, et al. Crit Care Clin. ;36(1):69-88. PMC6863093, F4
Pathway figure: HVEM behaves as bidirectional switch based on environmental signals:
